Organism: Staphylococcus haemolyticus JCSC1435
Source: RegPrecise 3
Regulator type: Transcription factor
Regulation mode: repressor
Size: 17 genes in 8 operons
Method: comparative genomics reconstruction; positions are relative to the first gene's start codon

Regulated operons:
Operon tcyP
  Site: TTATCCTTATTAAGTATGTCGGAATTA at -49 (score 5.4)
  tcyP (SH2589): L-cystine uptake protein tcyP
Operon tcyA-tcyB-tcyC
  Site: TTATTCTGACTAATCTAATAGGAATAT at -41 (score 5.9)
  tcyA (SH0639): L-cystine uptake ABC transporter, L-cystine-binding protein TcyA
  tcyB (SH0640): L-cystine uptake ABC transporter, permease protein TcyB
  tcyC (SH0641): L-cystine uptake ABC transporter, ATP-binding protein TcyC
Operon SA2080
  Site: TAATGTCGAGTGATAAACTAGGTTTAA at -266 (score 4.4)
  SA2080 (SH0767): putative acyl-CoA dehydrogenase
Operon luxS
  Site: TAATTATTACTTATTTTATCGGATTTA at -182 (score 5.6)
  luxS (SH0901): S-ribosylhomocysteinase
Operon mccA-mccB
  Site: TAATTCATAGTGATTGAGTAAGAATTA at -109 (score 5.4)
  mccA (SH2549): cystathionine beta-synthase
  mccB (SH2548): cystathionine gamma-lyase
Operon cysK
  Site: TATATCCGATAGAAAAACTAAGTTTTA at -56 (score 4.9)
  cysK (SH2497): cysteine synthase
Operon cysD-cysC
  Site: TAAAACCGAGTAAACTAATCTAATTAA at -48 (score 4.9)
  cysD (SH0419): sulfate adenylyltransferase
  cysC (SH0420): adenylylsulfate kinase
Operon cysH-cysJ-cysI-cysG-sirC-ytnM
  Sites: TAAAACATAGTATTCTGATATGTTTTG at -152 (score 4.5); TTATTCTGACAATTCTGATAGGTATTA at -68 (score 5.6)
  cysH (SH0413): phosphoadenosine phosphosulfate reductase
  cysJ (SH0414): sulfite reductase [NADPH] flavoprotein, alpha-component
  cysI (SH0415): sulfite reductase (NADPH) hemoprotein, beta-component
  cysG (SH0416): uroporphyrin-III C-methyltransferase
  sirC (SH0417): Precorrin-2 dehydrogenase
  ytnM (SH0418): conserved membrane protein YtnM

Regulon: CymR regulon
Biological process: Cysteine metabolism
Effector: O-acetyl-L-serine; CysK, cysteine synthetase
Regulator family: Rrf2
Regulator locus tag: SH1294
Regulog: CymR - Staphylococcaceae
